LPAR4
Type: protein
Organism: Homo sapiens
Identifier: Q99677
Protein name: Lysophosphatidic acid receptor 4

Targets:
- LPAR4 up-regulates the activity of GNA14 by binding. PMID 31160049
- LPAR4 up-regulates the activity of GNAI1 by binding. PMID 31160049
- LPAR4 up-regulates the activity of GNAI3 by binding. PMID 31160049
- LPAR4 up-regulates the activity of GNAL by binding. PMID 31160049
- LPAR4 up-regulates the activity of GNAO1 by binding. PMID 31160049
- LPAR4 up-regulates the activity of GNAQ by binding. PMID 31160049
- LPAR4 up-regulates the activity of GNAS by binding. PMID 31160049
- LPAR4 up-regulates the activity of GNAZ by binding. PMID 31160049